Relations of Homo sapiens ATP5F1E in PathBank, through Pathway Commons
These relations were computed from reaction records, so a cited paper may support only one of the underlying steps.

ATP5F1E catalyses a step that follows the step catalysed by GALK1; GCK.
ATP5F1E catalyses a step that precedes the step catalysed by ACLY; GALK1; GCK; MAT2A; MAT2B; QARS1.